# ONECUT2 (one cut homeobox 2)

Organism: Homo sapiens
Source: HTRIdb
Content: experimentally verified transcription factor binding to human genes, grouped by technique and paper

Electrophoretic Mobility Shift Assay, PMID 16831872 (1):
SYTL4
